Chemical structures of fenthion and its metabolites covered in this study and their acute oral toxicities (LD50 for male rats) and the predicted metabolic pathway in mammals (dotted line)  and environmental compartments (solid line)
Simultaneous Analysis of Fenthion and Its Five Metabolites in Produce Using Ultra-High Performance Liquid Chromatography-Tandem Mass Spectrometry. Jonghwa Lee, et al. Molecules. 2020 Apr;25(8):1938. PMC7221716, Figure 1

Chemical structures of fenthion and its metabolites covered in this study and their acute oral toxicities (LD50 for male rats) and the predicted metabolic pathway in mammals (dotted line) [] and environmental compartments (solid line) [].
